Caption: We incorporated three major pathways: Calcium-calmodulin dependent protein kinase IV (CaMKIV), Mitogen-activated protein kinase (MAPK) and Protein Phosphatase 1 (PP1). Each of these converged on CREB activation. We also modeled further interactions with Transducer of regulated CREB activity 1 (TORC1) and the protein kinase A (PKA) pathway. The inputs to the model were BDNF and Ca2+ waveforms configured to represent LTP- and LTD- inducing stimuli.
Paper: Transcription Control Pathways Decode Patterned Synaptic Inputs into Diverse mRNA Expression Profiles. Pragati Jain, et al. PLoS One. 2014;9(5):e95154. PMC4006808, F1
Pathway figure: Calcium-calmodulin dependent protein kinase IV (CaMKIV), Mitogen-activated protein kinase (MAPK) and Protein Phosphatase 1 (PP1)
